Text mining of the figure suggests these Homo sapiens genes: NLRC5, TAP1, HLA-A

Caption: NLRC5-dependent MHC class I expression is essential for CD8+ T-cell-mediated anti-tumor responses. NLRC5 induces the expression of genes encoding critical components in the MHC class I pathway, which is essential for the cancer antigen presentation and recruitment/activation of cytotoxic CD8+ T cells. This anti-tumor immunity usually works effectively and cancer cells are eliminated at the early stage of development. Even if tumors are formed, patients have good prognosis. However, aberrant genetic and epigenetic changes in NLRC5 may occur during the evolution of cancer cells. Mutations, copy number loss or promoter methylation of NLRC5 cause impaired MHC class I antigen presentation due to reduced expression of HLA-A, -B, -C, B2M, LMP2, 7 and TAP1. These changes result in diminished anti-tumor CD8+ T-cell responses and a reduced infiltration in cancer tissues. Cancer cells, upon successful immune evasion, can achieve efficient tumor growth, leading to poor prognosis of the patients. Survival curves were generated for melanoma, with a high NLRC5 expression quartile group (pink line) and a low quartile group (blue line) [].
Paper: NLRC5/CITA: a key player in cancer immune surveillance. Sayuri Yoshihama, et al. Trends Cancer. ;3(1):28-38. PMC5518632, F3
Pathway figure: NLRC5/CITA: a key player in cancer immune surveillance
